MNXR157432: reaction in the MetaNetX namespace

Reaction: diphosphate + undecaprenyl diphosphate = farnesyl diphosphate + isopentenyl diphosphate
Not balanced or not checked.
Compounds:
- diphosphate (MNXM11; chebi:33019), HO7P2, charge -3, SMILES [H]OP(=O)([O-])OP(=O)([O-])[O-]
- undecaprenyl diphosphate (MNXM1364680; chebi:53042), C55H92O7P2, charge 0, SMILES CC(C)=CCCC(C)=CCCC(C)=CCCC(C)=CCCC(C)=CCCC(C)=CCCC(C)=CCCC(C)=CCCC(C)=CCCC(C)=CCCC(C)=CCOP(=O)(O)OP(=O)(O)O
- farnesyl diphosphate (MNXM1363834; chebi:50277), C15H28O7P2, charge 0, SMILES CC(C)=CCCC(C)=CCCC(C)=CCOP(=O)(O)OP(=O)(O)O
- isopentenyl diphosphate (MNXM83; chebi:128769), C5H9O7P2, charge -3, SMILES C=C(C)CCOP(=O)([O-])OP(=O)([O-])[O-]

The same reaction in each source database:
- BiGG FDIPDC: Diphosphate + Undecaprenyl diphosphate = Farnesyl diphosphate + Isopentenyl diphosphate
